KIR2DL2: pathway-derived functional interactions
Reactome functional interaction network. Organism: Homo sapiens.

- KIR2DL2 is functionally linked, without direction, to [same complex, shared input] B2M, HLA-C.